FAM53A: innate immunity interactions
Curated in InnateDB. Organism: Homo sapiens.

APP interacts with FAM53A (physical association). protein array, PMID 21832049